Complex: Interleukin-19 receptor-ligand complex
Organism: Homo sapiens
Complex Portal accession: CPX-10221
Also called: ZMDA1-IL20RA-DIRS1 complex
Assembly: Heterotrimer

Cytokine receptor complex that polarizes adaptive immunity to promote an anti-inflammatory phenotype. IL19 binding to its receptor complex, IL20RA-IL20RB initiates downstream signalling mediated by JAK1, Tyk2 and STAT3 (P40763) phosphorylation. IL19 inhibits IFNG (P01579) production by down-regulating antigen presenting capacity and enhancing M2 macrophage polarization to promote T helper 2 (Th2) cell differentiation through IL4 (P05112) and IL13 (P35225) up-regulation and suppression of Th1 and Th17 cell differentiation. The bioactive complex is formed through crosstalk between IL19 cytokine producing immune cells and receptor complex expressing epthelial cells and in particular, vascular cells, in which it is thought to exhibit vasculo-protective effects. IL19 exerts contrasting effects on immunity wherein it exerts anti-inflammatory effects to hamper hyperactivation of innate and acquired immunity in inflammatory bowel disease (IBD) but exacerbates disease by a positive feedback loop in the case of asthma.

Properties: Monomeric IL19 forms a stable ternary complex with prefromed IL-20 receptor.. It is though that IL19 residues interacting with the receptor are located on helix B, loop BC, helix C, helix G, and the C-terminal beta-strand, including carboxyl oxygens. However, it in unclear whether this site interacts with IL20RA or IL20RB.

Gene Ontology: negative regulation of type II interferon production (GO:0032689); positive regulation of interleukin-13 production (GO:0032736); positive regulation of interleukin-4 production (GO:0032753); immune receptor activity (GO:0140375); receptor complex (GO:0043235)

Components:
IL20RB (Interleukin-20 receptor subunit beta, UniProt Q6UXL0), 1 copy
IL19 processed chain (Interleukin-19, UniProt Q9UHD0-PRO_0000015379), 1 copy
IL20RA (Interleukin-20 receptor subunit alpha, UniProt Q9UHF4), 1 copy

Disease: Implicated in a positive feedback loop to drive Asthma [MONDO:0004979]: A bronchial disease that is characterized by chronic inflammation and narrowing of the airways, which is caused by a combination of environmental and genetic factors resulting in recurring periods of wheezing (a whistling sound while breathing), chest tightness, shortness of breath, mucus production and coughing. The symptoms appear due to a variety of triggers such as allergens, irritants, respiratory infections, weather changes, exercise, stress, reflux disease, medications, foods and emotional anxiety.
Reactome: R-HSA-448743
Evidence: physical interaction evidence used in manual assertion (ECO:0000353); intact:EBI-14023210
References: PMID 14580208, PMID 33776998, PMID 29681905, PMID 34932373, PMID 16365913, PMID 12351624